galbanic acid
Sus scrofa, Comparative Toxicogenomics Database, MeSH C048972

Effects on cell and tissue processes:
- [deoxynivalenol affects regulation of cellular metabolic process] which results in decreased abundance of galbanic acid, in Intestinal Mucosa, Cell Line (PMID 35307453)
